Organism: Aspergillus flavus NRRL 3357
Core enzymes: NRPS

Genes, in cluster order
- agiB (AFLA_013347; KAF7629638.1; 418 aa, -): methyltransferase AgiB
- AFLA_013348 (KAF7629639.1; 126 aa, -): hypothetical protein AFLA_013348
- agiA (AFLA_013349; KAF7629640.1; 7763 aa, +): nonribosomal peptide synthetase AgiA

References: PMID 31117395, doi:10.1021/acschembio.9b00161

The cluster makes aspergillicin F (FunBGCs FBGC00378).